3 reactions in ModelSEED biochemistry, ordered through shared intermediates.

1. rxn00270 | S-Adenosyl-L-methionine:glycine N-methyltransferase | S-Adenosyl-L-methionine + Glycine <=> S-Adenosyl-homocysteine + H+ + Sarcosine | EC 2.1.1.156, 2.1.1.162, 2.1.1.20
2. rxn05010 | S-adenosyl-L-methionine:sarcosine N-methyltransferase | S-Adenosyl-L-methionine + Sarcosine <=> S-Adenosyl-homocysteine + H+ + Dimethylglycine | EC 2.1.1.-, 2.1.1.156, 2.1.1.157, 2.1.1.162
3. rxn05011 | S-adenosyl-L-methionine:N,N-dimethylglycine N-methyltransferase | S-Adenosyl-homocysteine + H+ + BET => S-Adenosyl-L-methionine + Dimethylglycine | EC 2.1.1.-, 2.1.1.157, 2.1.1.161, 2.1.1.162

Name of this MetaCyc pathway: glycine betaine biosynthesis IV (from glycine)
Classes: Betaine Biosynthesis; Amine and Polyamine Biosynthesis